MNXR153148: CDP-Diacylglycerol pyrophostatase (n-C14:1)

Reaction: CMP (MNXM1103302) + H(+) (MNXM1) + 1,2-ditetradec-7-enoyl-sn-glycerol 3-phosphate (MNXM90512) = CDP-1,2-ditetradec-7-enoylglycerol (MNXM736325) + H2O (WATER)
Mass and charge balanced.
Compounds:
- CMP (MNXM1103302; chebi:60377), C9H12N3O8P, charge -2, SMILES NC1=NC(=O)N([C@@H]2O[C@H](COP(=O)([O-])[O-])[C@@H](O)[C@H]2O)C=C1
- H(+) (MNXM1; mnx:PROTON), H, charge 1, SMILES [H+]
- 1,2-ditetradec-7-enoyl-sn-glycerol 3-phosphate (MNXM90512; biggM:pa141), C31H56O8P, charge -1, SMILES CCCCCCC=CCCCCCC(=O)OCC(COP(=O)([O-])O)OC(=O)CCCCCC=CCCCCCC
- CDP-1,2-ditetradec-7-enoylglycerol (MNXM736325; biggM:cdpdtdec7eg), C40H67N3O15P2, charge -2, SMILES CCCCCCC=CCCCCCC(=O)OCC(COP(=O)([O-])OP(=O)([O-])OCC1OC(N2C=CC(N)=NC2=O)C(O)C1O)OC(=O)CCCCCC=CCCCCCC
- H2O (WATER; mnx:WATER), H2O, charge 0, SMILES [H]O[H]
EC numbers: 3.6.1.26 (CDP-diacylglycerol diphosphatase)

The same reaction in each source database:
- BiGG CDAPPA141 (CDP-Diacylglycerol pyrophostatase (n-C14:1)): CMP C9H12N3O8P + 2 H+ + 1,2-ditetradec-7-enoyl-sn-glycerol 3-phosphate = CDP-1,2-ditetradec-7-enoylglycerol + H2O H2O
